MNXR103267: Phosphatidylserine syntase (n-C14:0)

Reaction: CMP + 2 H(+) + Phosphatidylserine (ditetradecanoyl, n-C14:0) = CDP-1,2-ditetradecanoylglycerol + L-serine
Mass and charge balanced.

The same reaction in each source database:
- BiGG PSSA140 (Phosphatidylserine syntase (n-C14:0)): CMP C9H12N3O8P + H+ + Phosphatidylserine (ditetradecanoyl, n-C14:0) = CDP-1,2-ditetradecanoylglycerol + L-Serine
- VMH PSSA140: CDP-1,2-ditetradecanoylglycerol + L-serine => h + CMP + phosphatidylserine (ditetradecanoyl, n-C14:0)
